Relations of Homo sapiens RPL23AP24 in Comparative Toxicogenomics Database, through Pathway Commons

RPL23AP24 is affected by chloropicrin [PMID 26352163].